an ultra-long-chain omega-hydroxy fatty acid (cpd44136) in ModelSEED biochemistry

formula C27H53O3R, charge -1; SMILES O=C([O-])CCCCCCCCCCCCCCCCCCCCCCCCCC*O

MetaCyc UCL-Omega-Hydroxy-Fatty-Acids

Formed in:
- O2 + Reduced flavin + an ultra-long-chain fatty acid <=> H2O + Flavin + an ultra-long-chain omega-hydroxy fatty acid (rxn57249)
Consumed in:
- ATP + CoA + an ultra-long-chain omega-hydroxy fatty acid <=> PPi + AMP + an ultra-long-chain omega-hydroxy fatty acyl-CoA (rxn58947)